TC 3: Primary Active Transporters
=================================

Primary Active Transporters. These transporters use a primary source of energy to drive active transport of a solute against a concentration gradient. A secondary ion gradient is not considered a primary energy source because it is created by the expenditure of a primary energy source. Primary energy sources known to be coupled to transport are chemical, electrical and solar.

These include:

3.A. P-P-bond hydrolysis-driven transporters. Transport systems are included in this subclass if they hydrolyze the diphosphate bond of inorganic pyrophosphate, ATP, or another nucleoside triphosphate, to drive the active uptake and/or extrusion of a solute or solutes. The transport protein may or may not be transiently phosphorylated, but the substrate is not phosphorylated.

3.B. Decarboxylation-driven transporters. Transport systems that drive solute (e.g., ion) uptake or extrusion by decarboxylation of a cytoplasmic substrate are included in this subclass. These transporters are currently thought to be restricted to prokaryotes.

3.C. Methyltransfer-driven transporters. A single characterized multisubunit protein family currently falls into this subclass, the Na+-transporting methyltetrahydromethanopterin:coenzyme M methyltransferase. These transporter complexes are currently thought to be restricted to archaea.

3.D. Oxidoreduction-driven transporters. Transport systems that drive transport of a solute (e.g., an ion) energized by the exothermic flow of electrons from a reduced substrate to an oxidized substrate are included in this subclass.

3.E. Light absorption-driven transporters. Transport systems that utilize light energy to drive transport of a solute (e.g., an ion) are included in this subclass.

3.A  P-P-bond-hydrolysis-driven transporters
3.B  Decarboxylation-driven transporters
3.C  Methyltransfer-driven transporters
3.D  Oxidoreduction-driven transporters
3.E  Light absorption-driven transporters